Complex: CBX3-EHMT2-NR3C1 complex
Species: Homo sapiens
Database: CORUM
Description: G9a methylation (K185) is required for HP1-gamma-G9a-GR complex formation. G9a phosphorylation (T186) by Aurora kinase B in cells prevents HP1-gamma recognition.
Synonyms: HP1-gamma-G9a-GR complex
Functions: nucleus; positive regulation of DNA-templated transcription; cellular response to glucocorticoid stimulus
Drugs: Using luciferase reporter gene experiments and RT-PCR experiments, it was shown that dexamethasone increases the activity of the CBX3-EHMT2-NR3C1 complex (PMID: 28615290).
Cell line: Cos cells
Purification: coimmunoprecipitation; chromatin immunoprecipitation assay
Reference: PMID 28615290

Subunits (3):
- CBX3 (chromobox 3): Chromobox protein homolog 3
- EHMT2 (euchromatic histone lysine methyltransferase 2): Histone-lysine N-methyltransferase EHMT2
- NR3C1 (nuclear receptor subfamily 3 group C member 1): Glucocorticoid receptor
